Enzyme: riboflavinase
EC 3.5.99.1
Class: Hydrolases > Acting on carbon-nitrogen bonds, other than peptide bonds > In other compounds
Systematic name: riboflavin hydrolase

Reaction:
- riboflavin + H2O = ribitol + lumichrome

Reactions in KEGG:
- Riboflavin + H2O <=> Ribitol + Lumichrome (R01732)

Substrates:
- riboflavin; H2O

Products:
- ribitol; lumichrome

Pathways:
- Riboflavin metabolism (map00740)

History:
- EC 3.5.99.1 created 1961

References:
- FOSTER JW and YANAGITA T. A bacterial riboflavin hydrolase. J Biol Chem 221:593-607 (1956) PMID:13357454
